Mitindomide (USAN/INN)
KEGG drug D05054

[Properties]
  Formula: C14H12N2O4
  Exact mass: 272.0797
  Mol weight: 272.26

[Efficacy]
  Antineoplastic

[Targets]
  TOP2

[Class]
  Antineoplastic
  DG03350  Thalidomide derivative

[Classification]
  Drug groups > Antineoplastic > DG03350  Thalidomide derivative
  Target-based classification of drugs > Enzymes > Isomerases (EC5) > DNA topoisomerase > TOP2

[Cross-references]
  CAS: 10403-51-7
  PubChem: 47206781
  LigandBox: D05054
  J-GLOBAL: J32.885E
